Pathway: glycerol degradation via glycerol kinase pathway
Organism: Macrococcoides caseolyticum (strain JCSC5402) (Macrococcus caseolyticus)

Class: Polyol metabolism

Sub-pathway: sn-glycerol 3-phosphate from glycerol
Step 1 of 1: Glycerol kinase, gene glpK (MCCL_0892), UniProt B9EBI8, EC 2.7.1.30
  glycerol + ATP = sn-glycerol 3-phosphate + ADP + H(+) [RHEA:21644]
  Regulation: Activated by phosphorylation and inhibited by fructose 1,6-bisphosphate (FBP).
  Evidence for the pathway: by sequence model
